EC 2.6.1.76: diaminobutyrate--2-oxoglutarate transaminase

Reaction catalysed:
- L-2,4-diaminobutanoate + 2-oxoglutarate = L-aspartate 4-semialdehyde + L-glutamate
Other names: 2,4-diaminobutyrate 4-aminotransferase; DABA aminotransferase; DAB aminotransferase; diaminibutyric acid aminotransferase; diaminobutyrate--2-oxoglutarate aminotransferase; diaminobutyrate transaminase
Comments:
- Differs from EC 2.6.1.46, which has pyruvate as the amino-group acceptor.
- This is the first enzyme in the ectoine biosynthesis pathway, the other enzymes involved being EC 2.3.1.178 and EC 4.2.1.108.
Class: Transferases (EC 2.-.-.-) > Transferring nitrogenous groups (EC 2.6.-.-) > Transaminases (EC 2.6.1.-)
Rhea reactions: L-2,4-diaminobutanoate + 2-oxoglutarate = L-aspartate 4-semialdehyde + L-glutamate (RHEA:11160)
Cofactors recorded on its proteins: pyridoxal 5'-phosphate (21)
Pathways recorded on its proteins:
- Amine and polyamine biosynthesis; ectoine biosynthesis; L-ectoine from L-aspartate 4-semialdehyde (17)
- Amine and polyamine biosynthesis; 1,3-diaminopropane biosynthesis; 1,3-diaminopropane from L-aspartate 4-semialdehyde (2)
- Siderophore biosynthesis; rhizobactin biosynthesis (1)

Swiss-Prot proteins (21 in 20 organisms):
- Acinetobacter baumannii: dat (P56744)
- Bordetella bronchiseptica (strain ATCC BAA-588 / NCTC 13252 / RB50) (Alcaligenes bronchisepticus): ectB (Q7WHI8)
- Bordetella parapertussis (strain 12822 / ATCC BAA-587 / NCTC 13253): ectB (Q7W979)
- Chromohalobacter israelensis (strain ATCC BAA-138 / DSM 3043 / CIP 106854 / NCIMB 13768 / 1H11) (Chromohalobacter salexigens): ectB (Q9ZEU7)
- Haemophilus influenzae (strain ATCC 51907 / DSM 11121 / KW20 / Rd): dat (P44951)
- Halalkalibacterium halodurans (strain ATCC BAA-125 / DSM 18197 / FERM 7344 / JCM 9153 / C-125) (Bacillus halodurans): ectB (Q9KED4)
- Halomonas elongata (strain ATCC 33173 / DSM 2581 / NBRC 15536 / NCIMB 2198 / 1H9): doeD (E1V7V7), ectB (O52250)
- Marinococcus halophilus: ectB (O06060)
- Nocardia farcinica (strain IFM 10152): ectB (Q5YW77)
- Oceanobacillus iheyensis (strain DSM 14371 / CIP 107618 / JCM 11309 / KCTC 3954 / HTE831): ectB (Q8ESU8)
- Rhizobium meliloti (strain 1021) (Ensifer meliloti) (Sinorhizobium meliloti): rhbA (Q9Z3R2)
- Shouchella clausii (strain KSM-K16) (Alkalihalobacillus clausii): ectB (Q5WL78)
- Sporosarcina pasteurii (Bacillus pasteurii): ectB (Q9AP34)
- Streptomyces anulatus (Streptomyces chrysomallus): ectB (Q6QUY9)
- Streptomyces avermitilis (strain ATCC 31267 / DSM 46492 / JCM 5070 / NBRC 14893 / NCIMB 12804 / NRRL 8165 / MA-4680): ectB (Q829L4)
- Streptomyces coelicolor (strain ATCC BAA-471 / A3(2) / M145): ectB (Q93RW1)
- Vibrio cholerae serotype O1 (strain ATCC 39315 / El Tor Inaba N16961): ectB (Q9KLC2)
- Vibrio parahaemolyticus serotype O3:K6 (strain RIMD 2210633): ectB (Q87NZ7)
- Virgibacillus pantothenticus: ectB (Q6PR32)
- Wolinella succinogenes (strain ATCC 29543 / DSM 1740 / CCUG 13145 / JCM 31913 / LMG 7466 / NCTC 11488 / FDC 602W) (Vibrio succinogenes): ectB (Q7M9K2)
